Noc3l (MGI:MGI:1932610)
Organism: Mus musculus
Type: Gene Ontology causal activity model

Annotated activities:
- Noc3l acts causally upstream of or within fat cell differentiation [mutant phenotype: PMID 15564382]
Other statements:
- Noc3l (located in nuclear speck) [direct assay: PMID 15564382]
- Noc3l (located in nucleolus) [direct assay: PMID 15564382]